Possible Homo sapiens genes, matched automatically to the figure's text: HMGB1, NLRP3, IL6

Caption: The signal pathway of SIRT1-mediated anti-inflammatory in stroke. The picture shows the signal pathway of SIRT1-mediated anti-inflammatory in stroke. SIRT1 can inhibit the production of proinflammatory factors through the deacetylation of HMGB1, NF-κB, and NLRP3 inflammasome, thus achieving an anti-neuroinflammatory effect. Through the deacetylation of HMGB1 and NF-κB, the synthesis of some proinflammatory cytokines such as TNF-α, IL-6, and IL-1β in the nucleus was inhibited. In addition, through the deacetylation of the NLRP3 inflammasome, the function of caspase-1 was restricted, and eventually, the pathway of conversion of pro-IL-1β and pro-IL-18 to IL-1β and IL-18 was blocked.
Paper: Natural Compounds for SIRT1-Mediated Oxidative Stress and Neuroinflammation in Stroke: A Potential Therapeutic Target in the Future. Chaoyou Fang, et al. Oxid Med Cell Longev. 2022;2022:1949718. PMC9467755, F2
Pathway figure: Natural Compounds for SIRT1-Mediated Oxidative Stress and Neuroinflammation in Stroke: A Potential Therapeutic Target in the Future
